A KEGG ortholog group

This ortholog is MFS transporter, FHS family, solute carrier family 60, member 1.
KEGG ortholog K28753
Symbol: SLC60A1, MFSD4A

Genes in model organisms:
  Homo sapiens (human): SLC60A1
  Rattus norvegicus (rat): Slc60a1
